EDA signaling in hair follicle development
Organism: Homo sapiens. WikiPathways WP3930.
This pathway was inferred from Mus musculus pathway "EDA Signalling in Hair Follicle Development", WP3652 revision 89222, with a 82.0% conversion rate.
Classified as: signaling pathway; altered nuclear factor kappa B signaling pathway; hair follicle cell; nuclear factor kappa B signaling pathway

EDA protein regulation of hair follicle growth and differentiation through activation Nf-kB pathway occurring by binding of p65/p50 complex. The new protein complex of Nf-kB/p65/p50 activates Wnt and Bmp pathway inhibitors stopping induction/patterning. Nf-kB complex then binds with Ltb and Shh to activate pathways for growth and differentiation. This pathway is based on figure 4 from Cui et al.

Interactions (the order is not curated; it follows the arrows of the diagram):
1. EDA leads to EDAR:EDARADD complex
2. EDAR:EDARADD complex leads to p50:p65 complex
3. p50:p65 complex binds Nf-kB
4. Nf-kB leads to DKK4:DKK1 complex
5. Nf-kB binds SHH
6. Nf-kB binds LTB
7. Nf-kB leads to SOSTDC1
8. DKK4:DKK1 complex inhibits WNT3
9. SOSTDC1 inhibits BMP1
10. GLI1:PTCH1:SHH complex leads to [Cell growth]
11. RELB:LTB complex leads to [Cell differentiation]

Genes and proteins (13): BMP1, WNT3, EDA, RELB, LTB, EDAR, DKK4, SOSTDC1, EDARADD, DKK1, GLI1, PTCH1, SHH

Linked pathways: Cell differentiation; Cell growth
Diagram labels: Induction / patterning
Notes on components:
- BMP1: BMP Not Specified
- [Cell growth]: Identifier Not Found
- PTCH1: Ptc Not Specified
References:
- Cui CY et al. (2006) Ectodysplasin regulates the lymphotoxin-beta pathway for hair differentiation. Proc Natl Acad Sci U S A. PMID 16738056